A KEGG ortholog group

## Pathways
  Virion - Orthopoxvirus (map03268)

## Functional classification
  KEGG Orthology (KO) > Brite Hierarchies > Viral protein families > Viral proteins
  KEGG Orthology (KO) > Brite Hierarchies > Viral protein families > Viral fusion proteins
  Viral proteins > dsDNA viruses > Poxviridae
  Viral fusion proteins > Unclassified viral fusion proteins > Poxviridae

This ortholog is Orthopoxvirus protein G3.
KEGG ortholog K24602
Symbol: G3L

## References
  Meis RJ and Condit RC. Genetic and molecular biological characterization of a vaccinia virus gene which renders the virus dependent on isatin-beta-thiosemicarbazone (IBT). Virology 182:442-54 (1991) PMID:2024483
  Senkevich TG et al. Poxvirus multiprotein entry-fusion complex. Proc Natl Acad Sci U S A 102:18572-7 (2005) doi:10.1073/pnas.0509239102
